NAD+ + 2-Propyn-1-al + H2O = NADH + Propiolic acid ( Propanoate metabolism )

Organism: Homo sapiens
Source: INOH (Pathway Commons 12) MI0030613

Steps:

Step 1. Oxidation/reduction
Equation: NAD+ + 2-Propyn-1-al <=> Propiolic acid + NADH
Takes place in: cell
Enzyme or catalyst: ALDH1A2 | ALDH2 | ALDH3A2 | ALDH7A1 | ALDH1B1 | ALDH1A1 | ALDH9A1
Where:
  2-Propyn-1-al = prop-2-ynal

Participating genes (7): ALDH1A1, ALDH1A2, ALDH1B1, ALDH2, ALDH3A2, ALDH7A1, ALDH9A1